Reaction: CPD-8180 (MNXM11416) = CPD-8181 (MNXM17348)
Not balanced or not checked.
Compounds:
- CPD-8180 (MNXM11416; metacycM:CPD-8180)
- CPD-8181 (MNXM17348; metacycM:CPD-8181)

The same reaction in each source database:
- MetaCyc: CPD-8180 => CPD-8181
- ModelSEED: DNA with lesion = DNA with lesion resolved through Rec-mediated pathway

Names: RXN0-2622.c
EC numbers: 3.1; 3.1.-.-
Source identifiers: MetaCyc RXN0-2622, ModelSEED rxn26023
MetaNetX MNXR123149
